MNXR130029: alcohol dehydrogenase

Reaction: NADH + norcamphor = S-(-)-cis-Bicyclo[2.2.1]heptanol + NAD(+)
Not balanced or not checked.
Compounds:
- NADH (MNXM10; chebi:57945), C21H27N7O14P2, charge -2, SMILES NC(=O)C1=CN([C@@H]2O[C@H](COP(=O)([O-])OP(=O)([O-])OC[C@H]3O[C@@H](N4C=NC5=C4N=CN=C5N)[C@H](O)[C@@H]3O)[C@@H](O)[C@H]2O)C=CC1
- norcamphor (MNXM163325; chebi:232344), C7H10O, charge 0, SMILES O=C1CC2CCC1C2
- S-(-)-cis-Bicyclo[2.2.1]heptanol (MNXM169027; sabiorkM:25791)
- NAD(+) (MNXM8; chebi:57540), C21H26N7O14P2, charge -1, SMILES NC(=O)C1=CC=C[N+]([C@@H]2O[C@H](COP(=O)([O-])OP(=O)([O-])OC[C@H]3O[C@@H](N4C=NC5=C4N=CN=C5N)[C@H](O)[C@@H]3O)[C@@H](O)[C@H]2O)=C1
EC numbers: 1.1.1.1 (alcohol dehydrogenase)

The same reaction in each source database:
- SABIO-RK 10773: NAD+ + S-(-)-cis-Bicyclo[2.2.1]heptanol = NADH + H+ + Bicyclo[2.2.1]heptanone
